Innate Immune Evasion by Human Respiratory Syncytial Virus
Innate Immune Evasion by Human Respiratory Syncytial Virus. Yan Ouyang, et al. Front Microbiol. 2022;13:865592. PMC8931408, F2

Innate recognition of RSV and its immune evasion mechanisms. RSV is recognized by TLRs including TLR2/6, TLR4, TLR3, and TLR7; RLRs including RIG-I and MDA5; NLRs including NOD2 and NLRP3. NS1/2 mainly mediates the innate immune evasion mechanisms caused by RSV converged in interfering with the RLRs signaling pathway by direct binding to RIG-I, MDA5, adaptor proteins MAVS, and TRIM25. Besides, NS1/2 also induces the decrease of TRAF3, IKKε, and blocks the phosphorylation of IRF3 and its association to transcriptional coactivator CBP. Moreover, NS1/2 also prevents the JAK/STAT signaling by promoting the degradation of STAT2 and OASL and inhibits the IFNAR synthesis via inducing the expression of miR-29a. Besides, NS1 can also induce the expression of SOCS1 in a RIG-I and TLR3-independent pathway, which further inhibits the phosphorylation of STAT2. The N protein binds to MDA5 and MAVS to inhibit their activation. The bovine RSV (bRSV) N protein can also cooperate with P protein to promote the formation of IBs-like structures to capture the p65 subunit of NF-κB, which further prevents its translocation to the nucleus. On the one hand, the soluble G protein blocks the TLR3/4-mediated IFN-β production. On the other hand, it also impedes the ISG15 expression. The G protein and F protein induce both SOCS1 and SOCS3, which subsequently interferes with the JAK–STAT pathway to block the IFN-I response. Abbreviation: RSV, respiratory syncytial virus; TLRs, toll-like receptors; RIG-I, retinoic acid-inducible gene I; MDA5, melanoma differentiation associated gene 5; NOD2, nucleotide-binding oligomerization domain 2; NLRP3, the NOD, leucine-rich repeat (LRR)-containing protein 3; NS1/2, non-structural (NS) protein 1 or 2; MAVS, mitochondrial antiviral-signaling protein; TRIM25, tripartite motif-containing protein 25; TRAF3/6, tumor necrosis factor (TNF) receptor-associated factor (TRAF) adapter protein 3 or 6; NF-κB, nuclear factor kappa-B; IκB, inhibitor of NF-κB; IKKε, inhibitor of IκB kinase ε; IRF3, interferon regulatory factor 3; JAK, Janus kinase; STAT, signal transducer and activation of transcription; OASL, 2′-5’-Oligoadenylate synthetases-like protein; IFNAR, IFN-α receptors; SOCS1/3, suppressor of cytokine signaling protein 1 or 3; N; nucleoprotein; P, phosphoprotein; G, glycoprotein; IBs, inclusion bodies; IFN-α/β, interferon α or β; ISG15, IFN-stimulated gene 15; CBP, cAMP (cyclic adenosine monophosphate) response element-binding protein (CREB)-binding protein.

Text mining of the figure suggests these Homo sapiens genes: NOD2, MAVS, LZTR1, TBK1, TRAF3, IRF3, TRAF6, TRIM25, NLRP3, STAT2, IRF9, TLR3, TLR7, MYD88, ISG15, STAT1, OASL, IFNAR1, SOCS3
Text mining of the figure suggests these Mus musculus genes: Nod2, Mavs, Tbk1, Traf3, Irf3, Traf6, Trim25, Nlrp3, Ifna, Stat2, Irf9, Tlr3, Tlr7, Myd88, Isg15, Stat1, Ifnar1, Socs3
